One subsystem of OptFlux repository model iCY1106, a genome-scale metabolic model of an organism that the file does not name: 14 reactions and 30 genes.

1. ATP citrate synthase, EC 2.3.3.8
   adenosine 5'-triphosphate + H+ + CoA + citrate -> adenosine 5'-diphosphate + orthophosphate + acetyl coenzyme a + oxaloacetate  (cytoplasm)
   Genes: (MA-182-344) or (MA-270-140)

2. Malate dehydrogenase, EC 1.1.1.37
   nad+ + (s)-malate <-> H+ + NADH + oxaloacetate  (cytoplasm)
   Genes: (MA-334-231) or (MA-320-27) or (MA-268-79)

3. phosphoenolpyruvate carboxykinase, EC 4.1.1.49
   adenosine 5'-triphosphate + H+ + oxaloacetate -> adenosine 5'-diphosphate + phosphoenolpyruvate + CO2  (cytoplasm)
   Genes: (MA-112-350) or (MA-297-441) or (MA-334-526)

4. Aconitate hydratase, EC 4.2.1.3
   citrate <-> isocitrate  (mitochondrion)
   Genes: (MA-112-277) or (MA-018-1) or (MA-334-131)

5. Isocitrate dehydrogenase (NADP[c] +), EC 1.1.1.42
   isocitrate + NADP+ -> CO2 + 2-oxoglutarate + NADPH  (mitochondrion)
   Genes: MA-184-263

6. 2-Oxoglutarate dehydrogenase complex, EC 1.2.4.2, 1.8.1.4, 2.3.1.61
   CoA + nad+ + 2-oxoglutarate -> NADH + CO2 + succinyl coenzyme a  (mitochondrion)
   Genes: (MA-073-366) or (MA-073-570 and MA-213-549) or (MA-334-151)

7. Succinate-CoA ligase (ADP-forming), EC 6.2.1.5, 2.3.1.50
   CoA + adenosine 5'-triphosphate + succinate + H+ <-> succinyl coenzyme a + orthophosphate + adenosine 5'-diphosphate  (mitochondrion)
   Genes: MA-210-75 and MA-112-221 and MA-073-480 and MA-101-539

8. Isocitrate dehydrogenase (NAD[e] +), EC 1.1.1.41
   nad+ + isocitrate -> NADH + CO2 + 2-oxoglutarate  (mitochondrion)
   Genes: (MA-067-296) or (MA-153-313) or (MA-153-313)

9. Isocitrate dehydrogenase (NADP[c] +), EC 1.1.1.42
   NADP+ + isocitrate -> NADPH + 2-oxoglutarate + CO2  (cytoplasm)
   Genes: (MA-090-236) or (MA-297-491)

10. Succinate dehydrogenase (ubiquinone), EC 1.3.5.1
   succinate + ubiquinone -> fumarate + ubiquinol  (mitochondrion)
   Genes: MA-073-618 and MA-072-168

11. Fumarate hydratase, EC 4.2.1.2
   fumarate + H2O <-> (s)-malate  (mitochondrion)
   Genes: MA-323-55

12. Malate dehydrogenase, EC 1.1.1.37
   nad+ + (s)-malate <-> NADH + H+ + oxaloacetate  (mitochondrion)
   Genes: (MA-210-307) or (MA-268-79) or (MA-334-231)

13. phosphoenolpyruvate carboxykinase (GTP), EC 4.1.1.32
   H+ + oxaloacetate + GTP C10H12N5O14P3 <-> CO2 + GDP C10H12N5O11P2 + phosphoenolpyruvate  (mitochondrion)
   Genes: MA-055-55

14. Pyruvate carboxylase, EC 6.4.1.1
   adenosine 5'-triphosphate + H2O + pyruvate + CO2 -> H+ + adenosine 5'-diphosphate + orthophosphate + oxaloacetate  (cytoplasm)
   Genes: MA-120-590

Genes: MA-182-344, MA-270-140, MA-112-277, MA-018-1, MA-334-131, MA-090-236, MA-297-491, MA-184-263, MA-067-296, MA-153-313, MA-073-366, MA-073-570, MA-213-549, MA-334-151, MA-210-75, MA-112-221, MA-073-480, MA-101-539, MA-073-618, MA-072-168, MA-323-55, MA-210-307, MA-268-79, MA-334-231, MA-320-27, MA-120-590, MA-112-350, MA-297-441, MA-334-526, MA-055-55

Subsystem: Carbohydrate Metabolism:Citrate cycle (TCA cycle)